CTP biosynthesis via salvage pathway in Listeria monocytogenes serotype 4b (strain CLIP80459)

Class: Pyrimidine metabolism

Sub-pathway: CTP from cytidine
Step 1 of 3: Uridine kinase, gene udk (Lm4b_01507), UniProt C1KVE4, EC 2.7.1.48
  uridine + ATP = UMP + ADP + H(+) [RHEA:16825]
  cytidine + ATP = CMP + ADP + H(+) [RHEA:24674]
  Location: Cytoplasm
  Evidence for the pathway: by sequence model
